3-guanidinopropionate transport protein (gpuP, PA0287); also called speB1

Organism: Pseudomonas aeruginosa PAO1
Location: Cytoplasmic Membrane
General function: transmembrane transport, transport
Specific function: transporter activity